EC 2.3.3.11: 2-hydroxyglutarate synthase

Other names: 2-hydroxyglutarate glyoxylate-lyase (CoA-propanoylating); 2-hydroxyglutaratic synthetase; 2-hydroxyglutaric synthetase; alpha-hydroxyglutarate synthase; hydroxyglutarate synthase
Class: Transferases (EC 2.-.-.-) > Acyltransferases (EC 2.3.-.-) > Acyl groups converted into alkyl groups on transfer (EC 2.3.3.-)
Reaction catalysed:
- propanoyl-CoA + glyoxylate + H2O = 2-hydroxyglutarate + CoA + H(+)
Rhea reactions: propanoyl-CoA + glyoxylate + H2O = 2-hydroxyglutarate + CoA + H(+) (RHEA:19185)
Comments:
- Formerly EC 4.1.3.9.
